octadecanoyl-[(hydroxy)phthioceranic acid synthase] (cpd42857) in ModelSEED biochemistry

Formed in:
- ATP + ocdca + holo-[(hydroxy)phthioceranic acid synthase] <=> PPi + AMP + octadecanoyl-[(hydroxy)phthioceranic acid synthase] (rxn54623)
- (octadecanoyl)adenylate + holo-[(hydroxy)phthioceranic acid synthase] <=> AMP + H+ + octadecanoyl-[(hydroxy)phthioceranic acid synthase] (rxn54627)